PAXBP1: pathway-derived functional interactions
Reactome functional interaction network. Organism: Homo sapiens.

- PAXBP1 is acted on by [expression control] BRCA1, CTCF, CTCFL, ETS1, JUND, MAX, ZNF263.